superpathway of 4-aminobutanoate degradation

Organisms with evidence: Escherichia coli str. K-12 substr. MG1655, Saccharomyces cerevisiae, Pseudomonas fluorescens, Cupriavidus necator H16, Homo sapiens, Solanum lycopersicum, Alicycliphilus denitrificans, Arabidopsis thaliana, Cupriavidus necator, Picosynechococcus sp. PCC 7002, Mycobacterium tuberculosis H37Rv, Paenarthrobacter nicotinovorans
Source: MetaCyc
The source copy stores no step order; order and directions below are inferred from shared metabolites.

Identifier: 4AMINOBUTMETAB-PWY
Synonyms: γ-amino-butyrate shunt; GABA degradation
Pathway class: 4-Aminobutanoate Degradation
Part of: superpathway of L-arginine, putrescine, and 4-aminobutanoate degradation
Sub-pathways: 4-aminobutanoate degradation II; 4-aminobutanoate degradation I
Linked pathways: succinate -> TCA cycle I (prokaryotic); 4-aminobutanoate -> putrescine degradation II -> TRANS-ENZRXN-57 -> putrescine degradation I
Expected taxonomic range: Fungi; Bacteria

Steps:
1. 4-aminobutanoate + 2-oxoglutarate <=> succinate semialdehyde + L-glutamate (EC 2.6.1.19; GABATRANSAM-RXN)
   enzyme: 4-aminobutyrate transaminase [Escherichia coli], encoded by gabT (b2662); cofactors: pyridoxal 5'-phosphate; inhibited by phenylhydrazine, carboxymethoxylamine, N-ethylmaleimide, Hg2+, 5,5'-dithio-bis-2-nitrobenzoate, gabaculine, hydroxylamine; located in cytosol
   enzyme: gamma-aminobutyrate transaminase [Saccharomyces cerevisiae], encoded by UGA1 (YGR019W); cofactors: pyridoxal 5'-phosphate
   enzyme: 4-aminobutyrate transaminase [Pseudomonas fluorescens], encoded by gabT (Q4KKA1)
   enzyme: 4-aminobutyrate aminotransferase [Escherichia coli], encoded by puuE (b1302); cofactors: pyridoxal 5'-phosphate; located in cytosol
   enzyme: 4-aminobutyrate aminotransferase [Ralstonia eutropha], encoded by gabT (Q0K2K2)
   enzyme: 4-aminobutyrate aminotransferase [Homo sapiens], encoded by ABAT (P80404); cofactors: pyridoxal 5'-phosphate; inhibited by vigabatrin; located in mitochondrial lumen
2. succinate semialdehyde + H2O + NAD+ => succinate + NADH + 2 H+ (EC 1.2.1.24; SUCCINATE-SEMIALDEHYDE-DEHYDROGENASE-RXN)
   enzyme: succinate semialdehyde dehydrogenase [Homo sapiens], encoded by ALDH5A1 (P51649); activated by glutarate semialdehyde (allosteric); inhibited by 3-hydroxybenzaldehyde, Cu2+, Zn2+, disulfiram, Cr3+, Cd2+, Hg2+, 4-hydroxybenzaldehyde; located in mitochondrion
   enzyme: succinate semialdehyde dehydrogenase (NAD+) [Escherichia coli], encoded by sad (b1525); located in cytosol
   enzyme: succinate semialdehyde dehydrogenase, gene not recorded (protein succinic semialdehyde dehydrogenase); inhibited by AMP (competitive), NADH (competitive), ATP (noncompetitive), ADP, pyridoxal 5'-phosphate, 4-hydroxybenzaldehyde
   enzyme: succinate semialdehyde dehydrogenase [Solanum lycopersicum], encoded by SSR1 (B1Q3F6)
   enzyme: succinate-semialdehyde dehydrogenase (NAD+) [Escherichia coli], encoded by puuC (b1300); located in cytosol
   enzyme: succinate semialdehyde dehydrogenase, gene not recorded (protein NAD-dependent succinate semialdehyde dehydrogenase)
   enzyme: succinate-semialdehyde dehydrogenase (NAD+) [Alicycliphilus denitrificans], encoded by nmpF (A0A222FYW4)
   enzyme: succinate semialdehyde dehydrogenase (NAD+) [Arabidopsis thaliana], encoded by SSADH1
3. succinate semialdehyde + NADP+ + H2O => succinate + NADPH + 2 H+ (EC 1.2.1.79; SUCCSEMIALDDEHYDROG-RXN)
   enzyme: succinate semialdehyde dehydrogenase [Cupriavidus necator], encoded by gabD (Q9RBF6)
   enzyme: succinate-semialdehyde dehydrogenase [Synechococcus sp. PCC 7002], encoded by SYNPCC7002_A2771 (B1XMM6)
   enzyme: succinate-semialdehyde dehydrogenase [Mycobacterium tuberculosis], encoded by gabD1 (Rv0234c); activated by Mg2+ (allosteric)
   enzyme: succinate-semialdehyde dehydrogenase (NADP+) [Arthrobacter nicotinovorans], encoded by sad (ORF39)
   enzyme: succinate semialdehyde dehydrogenase (NADP+) [Escherichia coli], encoded by gabD (b2661); inhibited by 3-methylbenzaldehyde (competitive); located in cytosol
   follows step 1

Genes (13): gabT, UGA1, puuE, ABAT, ALDH5A1, sad, SSR1, puuC, nmpF, SSADH1, gabD, SYNPCC7002_A2771, gabD1
